Functional Insights into Protein Kinase A (PKA) Signaling from C. elegans
Functional Insights into Protein Kinase A (PKA) Signaling from C. elegans. Fereshteh Sadeghian, et al. Life (Basel). 2022 Nov;12(11):1878. PMC9692727, F4

Schematic representation of proposed signaling pathway in B- and D- type motor neurons. Gαs GSA-1 activates adenylyl cyclase ACY-1, producing more cAMP and therefore activating PKA. TWK-7 is a K2P channel that normally decreases locomotion. Through a mechanism that is not entirely understood (dotted line) active PKA inhibits TWK-7, therefore increasing locomotion. Adapted with permission from [], 2022, Oxford University Press. Created with BioRender.com (accessed on 23 October 2022).

Automatic matches of the figure's words to Caenorhabditis elegans gene names (unchecked): gsa-1, acy-1, pde-4, kin-2, kin-1, twk-7
